Regulon: yodB regulon
Species: Bacillus subtilis subsp. subtilis str. 168
Database: Abasy Atlas
Regulator gene: BSU19540, transcriptional repressor

Repressed targets (5):
- yodC (BSU19550), NAD(P)H nitroreductase: weak evidence
- catD (BSU08230), oxidoreductase: weak evidence
- catE (BSU08240), catechol-2,3-dioxygenase: weak evidence
- azoR1 (BSU19230), FMN-dependent NADH-azoreductase: weak evidence
- yodB (BSU19540), ArsR family transcriptional regulator: weak evidence
